Kinetic measurements of one enzymatic reaction
Arabidopsis thaliana: With NAD(+) or NADP(+) as acceptor (EC 1.3.1).
  - forward direction; rate law Michaelis-Menten; recombinant; pH 7; Km(NADH) 5.3e-05 ± 6e-06 M, kcat 23 ± 4 s^-1, kcat/Km(NADH) 4.34e+05 ± 9e+04 M^-1 s^-1, concentration(Acrolein) 0.02 M
Cucumis sativus: With NAD(+) or NADP(+) as acceptor (EC 1.3.1), ChlAOR (E2S0A5). Source: NADPH-dependent reductases involved in the detoxification of reactive carbonyls in plants (PMID 21169366).
  - forward direction; tissue leaf; rate law Michaelis-Menten; pH 7; concentration(Acrolein) 0.02 M, Km(NADH) 0.00464 ± 0.0005 M, kcat/Km(NADH) 1.62e+04 ± 2500 M^-1 s^-1, kcat 75 ± 8 s^-1
Also curated for: Arabidopsis thaliana EC 1.3.1 With NAD(+) or NADP(+) as acceptor (PMID 21169366).

Reaction: NADH + H+ + Acrolein <-> NAD+ + Propanal (SABIO-RK)